# Subcutaneous panniculitis-like T-cell lymphoma
KEGG disease H02661
Category: Cancer

Subcutaneous panniculitis-like T-cell lymphoma (SPTCL) is a rare subtype of peripheral T-cell lymphoma affecting younger patients and associated with hemophagocytic lymphohistiocytosis. Recently, germline mutations in HAVCR2, encoding T-cell immunoglobulin mucin 3 (TIM3), were identified in patients.

Genes:
HAVCR2 (hepatitis A virus cellular receptor 2)

Classification:
Human diseases in ICD-11 classification > 02 Neoplasms > Neoplasms of haematopoietic or lymphoid tissues > Mature T-cell or NK-cell neoplasms > Mature T-cell or NK-cell lymphomas and lymphoproliferative disorders, primary cutaneous specified types > 2B00  Subcutaneous panniculitis-like T-cell lymphoma

Cross-references:
ICD-11: 2B00
MeSH: C537503
OMIM: 618398

References:
Gayden T et al. Germline HAVCR2 mutations altering TIM-3 characterize subcutaneous panniculitis-like T cell lymphomas with hemophagocytic lymphohistiocytic  syndrome. Nat Genet 50:1650-1657 (2018) doi:10.1038/s41588-018-0251-4
Polprasert C et al. Frequent germline mutations of HAVCR2 in sporadic subcutaneous panniculitis-like T-cell lymphoma. Blood Adv 3:588-595 (2019) doi:10.1182/bloodadvances.2018028340
